Protoheme biosynthesis in Lactococcus lactis subsp. cremoris (strain SK11)

Class: Porphyrin-containing compound metabolism

Member: Coproporphyrin III ferrochelatase, gene cpfC (LACR_1661), UniProt Q02Y14, EC 4.99.1.9
  coproporphyrin III + Fe(2+) => Fe-coproporphyrin III + 2 H(+) [RHEA:49572]
  Location: Cytoplasm
  Evidence for the pathway: by sequence model
